Behavioral and Immune Responses to Infection Require GAq- RhoA Signaling
Behavioral and Immune Responses to Infection Require Gαq- RhoA Signaling in C. elegans . Rachel McMullan, et al. PLoS Pathog. 2012 Feb;8(2):e1002530. PMC3280986, Figure 7

The simplest explanation of our results is that following pathogen infection RHO-1 is activated in the rectal epithelial cells by multiple upstream regulators including EGL-30 (Gαq) and UNC-73 (Trio). Together with Ras, Rho signaling converges on Raf to activate the MAPK pathway. Activation of these pathways, together with at least one other, in the rectal epithelial cells leads to the changes in morphology that occur as part of the immune response.

Possible Caenorhabditis elegans genes, matched automatically to the figure's text: egl-30, unc-73, rho-1, let-60, lin-45, mek-2, mpk-1
